Regulon: PaaR regulon
Species: Rhodopseudomonas palustris CGA009
Database: RegPrecise 3
Biological process: Phenylacetic acid degradation
Effector: Phenylacetyl-CoA
Regulator family: TetR
Regulator locus tag: RPA3769
Regulog: PaaR - Rhizobiales
Regulator type: Transcription factor
Regulation mode: repressor
Size: 15 genes in 5 operons
Method: comparative genomics reconstruction; positions are relative to the first gene's start codon

Regulated operons:
Operon paaZ-blr2898
  Site: ATTGAACGATCGGTCAGTCAAT at -108 (score 5.7)
  paaZ (RPA1725): Aldehyde dehydrogenase (EC 1.2.1.3), PaaZ
  blr2898 (RPA1726): putative zinc binding dehydrogenase
Operon paaR
  Site: ATTGACCAATTGGACGGTCAAT at -91 (score 5.9)
  paaR (RPA3769): Transcriptional regulator of phenylacetic acid degradation, TetR family
Operon livK-livH-livF-livM1-livM2
  Site: ATTGACCGACCGTTCGGTTAAG at -144 (score 6.3)
  livK (RPA4019): Putative branched-chain amino acid ABC transporter, substrate-binding component
  livH (RPA4020): Putative branched-chain amino acid ABC transporter, permease component
  livF (RPA4021): Putative branched-chain amino acid ABC transporter, permease component 2
  livM1 (RPA4022): utative branched-chain amino acid ABC transporter, ATPase component 1
  livM2 (RPA4023): utative branched-chain amino acid ABC transporter, ATPase component 2
Operon paaY-paaK
  Site: ATTGACTGACCGATCGTTCAAT at -138 (score 5.7)
  paaY (RPA1724): thioesterase superfamily protein
  paaK (RPA1723): Phenylacetate-coenzyme A ligase (EC 6.2.1.30)
Operon paaA-paaB-paaC-paaD-paaE
  Site: ATTGACCGTCCAATTGGTCAAT at -53 (score 5.9)
  paaA (RPA3768): Phenylacetate-CoA oxygenase, PaaA subunit
  paaB (RPA3767): Phenylacetate-CoA oxygenase, PaaB subunit
  paaC (RPA3766): Phenylacetate-CoA oxygenase, PaaC subunit
  paaD (RPA3765): Phenylacetate-CoA oxygenase, PaaD subunit
  paaE (RPA3764): Probable phenylacetic acid degradation NADH oxidoreductase paaE (EC 1.-.-.-)
